Pathway figure: Proposed mechanisms involved in the anti-fibrotic activity of rhein
Paper: Selective phytochemicals targeting pancreatic stellate cells as new anti-fibrotic agents for chronic pancreatitis and pancreatic cancer. Puvanesswaray Ramakrishnan, et al. Acta Pharm Sin B. 2020 Mar;10(3):399-413. PMC7049637, F3
Text mining of the figure suggests these Homo sapiens genes: EGFR, STAT3, SHH, PSC, MMP1, FN1, CDH2
Text mining of the figure suggests these Mus musculus genes: Egfr, Stat3, Shh, Fn1, Cdh2

Caption: Proposed mechanisms involved in the anti-fibrotic activity of rhein. Rhein suppresses the activity of PSCs by targeting several signaling pathways and regulating fibrotic and tumorigenic markers. It can inhibit PSCs proliferation and migrations by decreasing the STAT3 pathway-induced signaling, which plays an important role in malignant transformation and tumor progression. Furthermore, rhein suppresses NF-κB signaling pathway by reducing its subunit P65. In additional, rhein can inactivate PSCs by attenuating various fibrotic and tumorigenic markers, such as α-SMA, fibronectin, type I collagen, N-cadherin and MMPs by modulating both SHH and AKT signaling pathways. With these, rhein plays a pivotal role in the process of pancreatic fibrosis, and PSCs cell proliferation and migration.
